Equation: heptyl sulfate + 2-oxoglutarate + O2 = heptanal + sulfate + succinate + CO2 + H(+)
Left side:
- heptyl sulfate [heptyl sulfate(1−)]: CHEBI:157689; formula C7H15O4S, charge -1; SMILES CCCCCCCOS(=O)(=O)[O-]
- 2-oxoglutarate [2-oxoglutarate(2−)]: CHEBI:16810; formula C5H4O5, charge -2; SMILES O=C([O-])CCC(=O)C(=O)[O-]
- O2 [dioxygen]: CHEBI:15379; formula O2, charge 0; SMILES O=O
Right side:
- heptanal: CHEBI:34787; formula C7H14O, charge 0; SMILES CCCCCCC=O
- sulfate: CHEBI:16189; formula O4S, charge -2; SMILES O=S(=O)([O-])[O-]
- succinate [succinate(2−)]: CHEBI:30031; formula C4H4O4, charge -2; SMILES O=C([O-])CCC(=O)[O-]
- CO2 [carbon dioxide]: CHEBI:16526; formula CO2, charge 0; SMILES O=C=O
- H(+) [hydron]: CHEBI:15378; formula H, charge 1; SMILES [H+]
Reaction SMILES (left to right): CCCCCCCOS(=O)(=O)[O-].O=C([O-])CCC(=O)C(=O)[O-].O=O>>CCCCCCC=O.O=S(=O)([O-])[O-].O=C([O-])CCC(=O)[O-].O=C=O.[H+]
Status: approved, chemically balanced.
Specific form of: a primary linear alkyl sulfate ester + 2-oxoglutarate + O2 = an aldehyde + sulfate + succinate + CO2 + H(+) (RHEA:65716)

Enzymes curated in Swiss-Prot (1 proteins, 1 organisms):
- Mycobacterium tuberculosis (strain ATCC 25618 / H37Rv): Rv3406 (P9WKZ1; experimental; PMID:23762287)

Literature: PMID:10913158, PMID:23762287

Enzyme classification: EC 1.14.11.77, alkyl sulfatase
Cross-references: MetaCyc RXN-20184
Rhea entry RHEA:65732.
